MNXR190662: S adenosyl L methionine transport in via proton symport

Reaction: PMF [side 1] + S-adenosyl-L-methionine [side 1] = PMF [side 2] + S-adenosyl-L-methionine [side 2]
Mass and charge balanced. Transport between compartments.
Compounds:
- PMF (MNXM01; mnx:PMF), H, charge 1, SMILES [H+]
- S-adenosyl-L-methionine (MNXM1363767; chebi:59789), C15H23N6O5S, charge 1, SMILES C[S+](CC[C@H]([NH3+])C(=O)[O-])C[C@H]1O[C@@H](N2C=NC3=C2N=CN=C3N)[C@H](O)[C@@H]1O

The same reaction in each source database:
- BiGG AMETt2 (S adenosyl L methionine transport in via proton symport): S-Adenosyl-L-methionine [cytosol] + H+ [cytosol] = H+ [extracellular] + S-Adenosyl-L-methionine [extracellular]
- ModelSEED rxn09696 (S-adenosylmethionine permease SAM3; S-adenosyl-L-methionine transport in via proton symport; SAM3): S-Adenosyl-L-methionine [outside] + H+ [outside] = S-Adenosyl-L-methionine [inside] + H+ [inside]
- VMH AMETt2: h [extracellular] + S-Adenosyl-L-methionine [extracellular] => h [cytosol] + S-Adenosyl-L-methionine [cytosol]
- VMH AMETt2pp: h [periplasm] + S-Adenosyl-L-methionine [periplasm] => h [cytosol] + S-Adenosyl-L-methionine [cytosol]
